# Prkcz (protein kinase C, zeta)

Organism: Rattus norvegicus
Source: PhosphoSitePlus kinase-substrate dataset
Notation: residue and position, then seven residues on each side, with modifiable residues in lower case

Substrates (8):
- Akt1 (AKT serine/threonine kinase 1): T34 FLLKNDGtFIGYKER in PH (in vitro)
- Atp1a1 (ATPase Na+/K+ transporting subunit alpha 1): S16 KyEPAAVsEHGDkks (in vivo, human kinase); S16 KyEPAAVsEHGDkks (in vivo); S23 sEHGDkkskkAKKER (in vivo)
- Atp1b1 (ATPase Na+/K+ transporting subunit beta 1): S11 GKAkEEGsWkkFIWN in Na_K-ATPase (in vivo, human kinase)
- Irs1 (insulin receptor substrate 1): S498 PGATMGTsPALtGDE (in vitro, human kinase); S570 RLPGYRHsAFVPTHS (in vitro, human kinase); S612 DDGyMPMsPGVAPVP (in vitro, human kinase); S318 MVGGkPGsFRVRAss (in vitro, human kinase); S307 TEsITATsPASMVGG (in vitro, human kinase); S24 GYLRKPKsMHKRFFV in PH (in vitro, human kinase); S318 MVGGkPGsFRVRAss (in vivo and in vitro)
- Lnpep (leucyl and cystinyl aminopeptidase): S91 RSSGLRNsATGYRQS (in vitro, human kinase); S80 SAKLLGMsFMNRSSG (in vitro, human kinase)
- Ncf1 (neutrophil cytosolic factor 1): S316 AQSIHQRsRKRLsQD in NECFESHC (in vivo, human kinase)
- Pard3 (par-3 family cell polarity regulator): S827 REGFGRQsMSEKRtK (in vitro, mouse kinase); S827 REGFGRQsMSEKRtK (in vivo, human kinase)
- Prkcz (protein kinase C, zeta): T560 TSEPVQLtPDDEDVI in Pkinase_C (in vitro)
